MNXR186336: reaction in the MetaNetX namespace

Reaction: O-[S-2,3-dihydroxybenzoylpantetheine-4'-phosphoryl]-L-serine residue (MNXM163537) + AMP (MNXM728294) = 2,3-dihydroxybenzoyl-5'-AMP (MNXM1978) + ACP (MNXM740696)
Not balanced or not checked.
Compounds:
- O-[S-2,3-dihydroxybenzoylpantetheine-4'-phosphoryl]-L-serine residue (MNXM163537; chebi:90610), C21H29N3O11PS*2, charge -1, SMILES [*]N[C@@H](COP(=O)([O-])OCC(C)(C)[C@@H](O)C(=O)NCCC(=O)NCCSC(=O)C1=C(O)C(O)=CC=C1)C([*])=O
- AMP (MNXM728294; chebi:456215), C10H12N5O7P, charge -2, SMILES NC1=NC=NC2=C1N=CN2[C@@H]1O[C@H](COP(=O)([O-])[O-])[C@@H](O)[C@H]1O
- 2,3-dihydroxybenzoyl-5'-AMP (MNXM1978; chebi:57417), C17H17N5O10P, charge -1, SMILES NC1=NC=NC2=C1N=CN2[C@@H]1O[C@H](COP(=O)([O-])OC(=O)C2=C(O)C(O)=CC=C2)[C@@H](O)[C@H]1O
- ACP (MNXM740696; seedM:cpd11493)

The same reaction in each source database:
- ModelSEED rxn45500: (2,3-Dihydroxybenzoyl)adenylate + ACP = AMP + H+ + 2,3-dihydroxybenzoate-VibB
